mithramycin biosynthesis

19 reactions in ModelSEED biochemistry, ordered through shared intermediates.

1. S-adenosyl-L-methionine:premithramycin-A3' C-methyltransferase (rxn04551): S-Adenosyl-L-methionine => S-Adenosyl-homocysteine + H+. EC 2.1.1.-
2. mithramycin dehydrogenase (rxn23634): NADP + Plicamycin <=> NADPH + H+ + Mithramycin DK. EC 1.1.1.-; dG'0 6.3 +/- 0.3 kcal/mol (eQuilibrator)
3. RXN-13387.c (rxn23636): NADP + CPD-14358 <=> NADPH + H+ + CPD-14357. EC 1.1.1.-
4. (2S)-2-hydroxy-2-[4,5,7,10-tetrahydroxy-3-(3-oxobutanoyl)anthracen-2-yl]acetate cyclase (rxn23637): CPD-14358 <=> H+ + (4S)-2-acetyl-3,4,8,10,11,12-hexahydroxy-1,4-dihydrotetracen-1-one + Polyketide-ACP-Proteins
5. RXN-13383.c (rxn23632): 5 NADPH + Acetyl-CoA + 3 H+ + 9 Malonyl-CoA + Polyketide-ACP-Proteins <=> 3 H2O + 5 NADP + 10 CoA + 9 CO2 + CPD-14356
6. 2-[4,5,7,10-tetrahydroxy-3-(3-oxobutanoyl)anthracen-2-yl]acetate monooxygenase (rxn23635): O2 + CPD-14356 <=> H2O + CPD-14357. EC 1.13.99.-
7. dTDP-D-oliose:premithramycin-A1 D-oliosyltransferase (rxn04549): Premithramycin A1 + dTDP-beta-D-oliose <=> H+ + dTDP + Premithramycin A2'. EC 2.4.1.-; dG'0 -4.0 +/- 0.7 kcal/mol (eQuilibrator)
8. R06718 (rxn04550): Premithramycin A2' + dTDP-beta-D-mycarose <=> H+ + dTDP + Premithramycin A3. EC 2.4.1.-; dG'0 -4.0 +/- 0.7 kcal/mol (eQuilibrator)
9. S-adenosyl-L-methionine:premithramycin-A3' C-methyltransferase (rxn39764): S-Adenosyl-L-methionine + Premithramycin A3 <=> S-Adenosyl-homocysteine + H+ + Premithramycin A3
10. dTDP-D-olivose:premithramycin-A3 D-olivosyltransferase (rxn16192): dTDP-D-olivose + Premithramycin A3 => H+ + dTDP + 3A-Deolivosylpremithramycin B. EC 2.4.1.-; dG'0 -21.0 +/- 0.7 kcal/mol (eQuilibrator)
11. dTDP-D-olivose:3A-deolivosylpremithramycin-B D-olivosyltransferase (rxn16193): dTDP-D-olivose + 3A-Deolivosylpremithramycin B <=> H+ + dTDP + Premithramycin B. EC 2.4.1.-; dG'0 -4.0 +/- 0.7 kcal/mol (eQuilibrator)
12. premithramycin B monooxygenase (rxn23631): NADPH + O2 + 2 H+ + Premithramycin B => H2O + NADP + premithramycin B lactone. EC 1.14.13.-
13. RXN-13384.c (rxn23633): H2O + premithramycin B lactone => CO2 + Mithramycin DK
14. dTDP-D-olivose:premithramycinone D-olivosyltransferase (rxn13989): dTDP-D-olivose + Premithramycinone <=> H+ + dTDP + Premithramycin A1. EC 2.4.1.-
15. (4S)-2-acetyl-3,4,8,10,11,12-hexahydroxy-1,4-dihydrotetracen-1-one monooxygenase (rxn23638): 2 NADPH + O2 + 3 H+ + (4S)-2-acetyl-3,4,8,10,11,12-hexahydroxy-1,4-dihydrotetracen-1-one => H2O + 2 NADP + 4-demethylpremithracinone
16. demethylpremithracinone O-methyltransferase (rxn23639): S-Adenosyl-L-methionine + 4-demethylpremithracinone <=> S-Adenosyl-homocysteine + H+ + Premithramycinone. EC 2.1.1.-
17. unnamed reaction (rxn43186): 3,5,7,9,11,13,15,17,19-nonaoxoicosanoyl-[PKS-acp] <=> H2O + Mithramycin-Intermediate-I
18. unnamed reaction (rxn44213): Mithramycin-Intermediate-I <=> 2 H2O + H+ + CPD-14356
19. unnamed reaction (rxn47323): Acetyl-CoA + 9 H+ + 9 Malonyl-CoA + Polyketide-ACP-Proteins <=> 10 CoA + 9 CO2 + 3,5,7,9,11,13,15,17,19-nonaoxoicosanoyl-[PKS-acp]

Classes: Antibiotic Biosynthesis; Secondary Metabolite Biosynthesis